A drug

Properties:
* Formula: (C36H60O30)n

Efficacy:
* Pharmaceutic aid (capsule, film), Food additive

This drug is Pullulan (JP18).
KEGG drug D05363

Classification:
* Drugs listed in the Japanese Pharmacopoeia > Chemicals

Comment:
* Same as: C00480

Cross-references:
* CAS: 9057-02-7
* PubChem: 17398292
* NIKKAJI: J209.248D
